RHEA:27314: dichloroarcyriaflavin A synthase

Enzyme classification: EC 1.13.12.17, dichloroarcyriaflavin A synthase
Equation: dichlorochromopyrrolate + 4 NADH + 4 O2 + 6 H(+) = dichloroarcyriaflavin A + 2 CO2 + 4 NAD(+) + 6 H2O
Left side:
- dichlorochromopyrrolate: CHEBI:59198; formula C22H11Cl2N3O4, charge -2; SMILES O=C([O-])c1[nH]c(C(=O)[O-])c(-c2c[nH]c3c(Cl)cccc23)c1-c1c[nH]c2c(Cl)cccc12
- 4 x NADH [NADH(2−)]: CHEBI:57945; formula C21H27N7O14P2, charge -2; SMILES NC(=O)C1=CN([C@@H]2O[C@H](COP(=O)([O-])OP(=O)([O-])OC[C@H]3O[C@@H](n4cnc5c(N)ncnc54)[C@H](O)[C@@H]3O)[C@@H](O)[C@H]2O)C=CC1
- 4 x O2 [dioxygen]: CHEBI:15379; formula O2, charge 0; SMILES O=O
- 6 x H(+) [hydron]: CHEBI:15378; formula H, charge 1; SMILES [H+]
Right side:
- dichloroarcyriaflavin A: CHEBI:330772; formula C20H9Cl2N3O2, charge 0; SMILES O=C1NC(=O)c2c1c1c3cccc(Cl)c3[nH]c1c1[nH]c3c(Cl)cccc3c21
- 2 x CO2 [carbon dioxide]: CHEBI:16526; formula CO2, charge 0; SMILES O=C=O
- 4 x NAD(+) [NAD(1−)]: CHEBI:57540; formula C21H26N7O14P2, charge -1; SMILES NC(=O)c1ccc[n+]([C@@H]2O[C@H](COP(=O)([O-])OP(=O)([O-])OC[C@H]3O[C@@H](n4cnc5c(N)ncnc54)[C@H](O)[C@@H]3O)[C@@H](O)[C@H]2O)c1
- 6 x H2O [water]: CHEBI:15377; formula H2O, charge 0; SMILES O
Reaction SMILES (left to right): O=C([O-])C1=C(/C2=C/NC3=C(Cl)C=CC=C32)C(/C2=C/NC3=C(Cl)C=CC=C32)=C(C(=O)[O-])N1.NC(=O)C1=CN([C@@H]2O[C@H](COP(=O)([O-])OP(=O)([O-])OC[C@H]3O[C@@H](N4C=NC5=C4N=CN=C5N)[C@H](O)[C@@H]3O)[C@@H](O)[C@H]2O)C=CC1.NC(=O)C1=CN([C@@H]2O[C@H](COP(=O)([O-])OP(=O)([O-])OC[C@H]3O[C@@H](N4C=NC5=C4N=CN=C5N)[C@H](O)[C@@H]3O)[C@@H](O)[C@H]2O)C=CC1.NC(=O)C1=CN([C@@H]2O[C@H](COP(=O)([O-])OP(=O)([O-])OC[C@H]3O[C@@H](N4C=NC5=C4N=CN=C5N)[C@H](O)[C@@H]3O)[C@@H](O)[C@H]2O)C=CC1.NC(=O)C1=CN([C@@H]2O[C@H](COP(=O)([O-])OP(=O)([O-])OC[C@H]3O[C@@H](N4C=NC5=C4N=CN=C5N)[C@H](O)[C@@H]3O)[C@@H](O)[C@H]2O)C=CC1.O=O.O=O.O=O.O=O.[H+].[H+].[H+].[H+].[H+].[H+]>>O=C1NC(=O)C2=C1C1=C(NC3=C1C=CC=C3Cl)C1=C2C2=C(N1)C(Cl)=CC=C2.O=C=O.O=C=O.NC(=O)C1=CC=C[N+]([C@@H]2O[C@H](COP(=O)([O-])OP(=O)([O-])OC[C@H]3O[C@@H](N4C=NC5=C4N=CN=C5N)[C@H](O)[C@@H]3O)[C@@H](O)[C@H]2O)=C1.NC(=O)C1=CC=C[N+]([C@@H]2O[C@H](COP(=O)([O-])OP(=O)([O-])OC[C@H]3O[C@@H](N4C=NC5=C4N=CN=C5N)[C@H](O)[C@@H]3O)[C@@H](O)[C@H]2O)=C1.NC(=O)C1=CC=C[N+]([C@@H]2O[C@H](COP(=O)([O-])OP(=O)([O-])OC[C@H]3O[C@@H](N4C=NC5=C4N=CN=C5N)[C@H](O)[C@@H]3O)[C@@H](O)[C@H]2O)=C1.NC(=O)C1=CC=C[N+]([C@@H]2O[C@H](COP(=O)([O-])OP(=O)([O-])OC[C@H]3O[C@@H](N4C=NC5=C4N=CN=C5N)[C@H](O)[C@@H]3O)[C@@H](O)[C@H]2O)=C1.[H]O[H].[H]O[H].[H]O[H].[H]O[H].[H]O[H].[H]O[H]
Status: approved, chemically balanced.
Cross-references: MetaCyc RXN-10845; KEGG R09567

Literature: PMID:17606921, PMID:15625109, PMID:16967980
